Possible Homo sapiens genes, matched automatically to the figure's text: GLA, IFNR, LDHA, PDK1, POR, EPO, EGF, TERC, ALDOA, CYC1

Caption: Significantly DEGs identified by KEGG in the HIF-1 signaling pathway (ko04066). The red box represents genes that are significantly up-regulated, and the blue box represents genes that are significantly down-regulated.
Paper: Transcriptional Modulation Reveals Physiological Responses to Temperature Adaptation in Acrossocheilus fasciatus. Zhenzhu Wei, et al. Int J Mol Sci. 2023 Jul;24(14):11622. PMC10380296, F6
Pathway figure: Transcriptional Modulation Reveals Physiological Responses to Temperature Adaptation in Acrossocheilus fasciatus
